norzotepine
Type: synthetic organic

Targets:
1. NET [SLC6A2] (inhibitor, inhibition; pIC50 8.0; human; PMID 20223878)
2. SERT [SLC6A4] (inhibitor, inhibition; pIC50 5.2; human; PMID 20223878)